Knockdown of PCAT-1 inhibited cell proliferation, metastasis, and promoted cell apoptosis in ECC cell lines
PCAT-1: A Novel Oncogenic Long Non-Coding RNA in Human Cancers. Tiefu Xiong, et al. Int J Biol Sci. 2019;15(4):847-856. PMC6429018, F8

Knockdown of PCAT-1 inhibited cell proliferation, metastasis, and promoted cell apoptosis in ECC cell lines. PCAT-1 knockdown inhibits ECC cells growth by reducing Wnt/β-catenin signaling pathway activity through miR-122.

Text mining of the figure suggests these Homo sapiens genes: WNT1, CTNNB1, GSK3B
